Pathway figure: Deleterious effects of aryl hydrocarbon receptor (AhR) activation in asthma
Paper: The Aryl Hydrocarbon Receptor in Asthma: Friend or Foe?. Odile Poulain-Godefroy, et al. Int J Mol Sci. 2020 Nov;21(22):8797. PMC7699852, Figure 4
Possible Homo sapiens genes, matched automatically to the figure's text: AHR, TSLP, CXCL8

Caption: Deleterious effects of aryl hydrocarbon receptor (AhR) activation in asthma. Bronchial epithelial cells are the first barrier against environmental agents. In asthma, exposure to allergens and environmental AhR ligands such as particulate matter (PM), 2,3,7,8-tetrachlorodibenzo-p-dioxin (TCDD) or Benzo(a)pyrene (B(a)P) induces MUC5AC expression leading to mucus hypersecretion through AhR. Moreover, the alarmins interleukin (IL)-33 and Thymic Stromal Lymphopoietin (TSLP) are also induced through this pathway. These cytokines are able to activate innate lymphoid cells type 2 (ILC2) inducing eosinophil recruitment. Other structural cells implicated in asthma and expressing AhR are fibroblasts. Co-activation of these cells by an allergen and AhR ligands leads to TGF-β and α-SMA transcription, which are implicated in airway remodelling. Bone marrow derived-macrophages (BMDM) can also participate in airway remodelling through secretion of Cxcl2, a chemokine induced by Ahr activation and leading to smooth muscle cell migration. Moreover, increased secretion of Cxcl2 as well as Cxcl1 (or CXCL-8/IL-8 in humans) in response to allergen and AhR ligands costimulation leads to the recruitment of neutrophils. Neutrophil inflammation is associated with severe asthma and increased secretion of IL-17. The Th17 pathway is also induced by allergens and AhR ligands activated -dendritic cells and -alveolar macrophages through increased Jag1 expression. Furthermore, alveolar macrophages are implicated in Th1 and induced T regulatory cell (iTreg) inhibition through Ahr activation. In response to Ahr signalling, dendritic cells through increased expression of costimulatory molecule CD86 and HLA-DR, as well as alveolar macrophages participate in increased Thelper (Th)2 activation. Moreover, bone marrow derived-dendritic cells (BMDC) stimulated with an allergen and AhR ligands can amplify type 2 responses by inhibiting Th1 and activating Th2 cells. All these AhR-dependent signals result in increased Th17/neutrophilic and/or Th2/ILC2/eosinophilic inflammation, together with decreased Th1/Treg regulation.
